Target family: SRPK family
Class: enzyme

Members:
1. SRSF protein kinase 1: SRPK1 (SRSF protein kinase 1)
2. SRSF protein kinase 2: SRPK2 (SRSF protein kinase 2)
3. SRSF protein kinase 3: SRPK3 (SRSF protein kinase 3)